Ligand: Cortexolone
Organism: Homo sapiens

Receptors in cell-cell communication lists:
NR3C2 (Mineralocorticoid receptor): listed by MetaLinksDB; metabolite activation; score 779